Organism: Clostridium perfringens (strain SM101 / Type A)

Sub-pathway: UDP from UMP (UMPK route)
Step 1 of 1: Uridylate kinase, gene pyrH (CPR_1670), UniProt Q0SSC2, EC 2.7.4.22
  UMP + ATP = UDP + ADP [RHEA:24400]
  Regulation: Allosterically activated by GTP. Inhibited by UTP.
  Location: Cytoplasm
  Function: Catalyzes the reversible phosphorylation of UMP to UDP.
  Evidence for the pathway: by sequence model

Sub-pathway: CTP from UDP
Step 2 of 2: CTP synthase, gene pyrG (CPR_2182), UniProt Q0SQX5, EC 6.3.4.2
  UTP + L-glutamine + ATP + H2O = CTP + L-glutamate + ADP + phosphate + 2 H(+) [RHEA:26426]
  L-glutamine + H2O = L-glutamate + NH4(+) [RHEA:15889]
  UTP + NH4(+) + ATP = CTP + ADP + phosphate + 2 H(+) [RHEA:16597]
  Regulation: Allosterically activated by GTP, when glutamine is the substrate; GTP has no effect on the reaction when ammonia is the substrate. The allosteric effector GTP functions by stabilizing the protein conformation that binds the tetrahedral intermediate(s) formed during glutamine hydrolysis. Inhibited by the product CTP, via allosteric rather than competitive inhibition.
  Evidence for the pathway: by sequence model

Pathway: CTP biosynthesis via de novo pathway (pyrimidine metabolism) in Clostridium perfringens (strain SM101 / Type A).
